EC 3.1.4.45: N-acetylglucosamine-1-phosphodiester alpha-N-acetylglucosaminidase (BRENDA) (part 2 of 2)
Reaction: glycoprotein N-acetyl-D-glucosaminyl-phospho-D-mannose + H2O = N-acetyl-D-glucosamine + glycoprotein phospho-D-mannose

Protein in Rattus sp.: studied in [Varki 1983, Pohlmann 1982, Varki 1981, Waheed 1981a, Varki 1980]
Natural substrates and products in Rattus sp.: acts on a variety of compounds with N-acetyl-D-glucosamine alpha-linked to phosphate group, including biosynthetic intermediates of the high mannose oligosaccharide components of some lysosomal enzymes [Varki 1983, Varki 1981]; glycoprotein N-acetyl-D-glucosaminyl-phospho-D-mannose + H2O -> N-acetyl-D-glucosamine + glycoprotein phospho-D-mannose [Varki 1981]
Substrates and products in Rattus sp.: methyl 6-O-(N-acetyl-alpha-D-glucosaminyl)phospho-alpha-D-mannose + H2O -> N-acetyl-D-glucosamine + methyl alpha-D-mannose 6-phosphate [Varki 1981]; N-acetyl-alpha-D-glucosamine 1-phosphate -> N-acetyl-D-glucosamine + phosphate [Varki 1981]; UDP-N-acetyl-alpha-D-glucosamine + H2O -> N-acetyl-D-glucosamine + UDP [Varki 1981]; UDP-N-acetyl-D-glucosamine + H2O -> UDP + N-acetyl-D-glucosamine [Varki 1981]
Metals and ions in Rattus sp.: unaffected by divalent cation [Varki 1981]
Inhibitors (-) in Rattus sp.: mannose-6-phosphate [Varki 1981]; N-acetylglucosamine [Varki 1981]; N-acetylglucosamine phosphate [Varki 1981]; PO43- [Varki 1981]; UDP-GlcNAc [Varki 1981]
KM in Rattus sp.: 0.19 mM for methyl 6-O-(N-acetyl-alpha-D-glucosaminyl)phospho-alpha-D-mannose [Varki 1981]; 1.3 mM for UDP-N-acetylglucosamine [Varki 1981]; 1.6 mM for N-acetylglucosamine 1-phosphate [Varki 1981]
Localisation in Rattus sp.: Golgi membrane (cis part) [Varki 1981]
pH optimum in Rattus sp.: 6-8 [Varki 1981]
pH range in Rattus sp.: 4-10 [Varki 1981]; 4.5-8.8 (at pH 4.5 and pH 8.8 activity more than 50% of activity at pH 6.8) [Varki 1980]
Stability in Rattus sp.: loss of activity by repeated freezing and thawing, or dialysis [Varki 1981]
Storage in Rattus sp.: 27% loss of activity after 120 days at -80°C [Varki 1981]; 50% loss of activity after 120 days at 4°C [Varki 1981]

Protein in Clostridium perfringens: strain ATCC 13124 [Ficko-Blean 2008]
Substrates and products in Clostridium perfringens: 2,4-dinitrophenyl alpha-N-acetyl-D-glucosaminide + H2O -> 2,4-dinitrophenol + alpha-N-acetyl-D-glucosamine [Ficko-Blean 2008]; 4-nitrophenyl alpha-N-acetyl-D-glucosaminide + H2O -> 4-nitrophenol + alpha-N-acetyl-D-glucosamine [Ficko-Blean 2008]
Inhibitors (-) in Clostridium perfringens: 2-acetamido-1,2-dideoxynojirimycin (competitive inhibitor) [Ficko-Blean 2008]; 6-acetamido-6-deoxycastanospermine (competitive inhibitor) [Ficko-Blean 2008]; O-(2-acetamido-2-deoxy-D-glucopyranosylidene)amino-N-phenylcarbamate (competitive inhibitor) [Ficko-Blean 2008]
Ki in Clostridium perfringens: 0.062 mM for O-(2-acetamido-2-deoxy-D-glucopyranosylidene)amino-N-phenylcarbamate [Ficko-Blean 2008]; 0.92 mM for 6-acetamido-6-deoxycastanospermine [Ficko-Blean 2008]
KM in Clostridium perfringens: 0.0011 mM for 4-nitrophenyl alpha-N-acetyl-D-glucosaminide (in 0.1 M sodium phosphate, pH 7.3, at 30°C) [Ficko-Blean 2008]; 0.74 mM for dinitrophenyl alpha-N-acetyl-Dglucosaminide (in 0.1 M sodium phosphate, pH 7.3, at 30°C) [Ficko-Blean 2008]
kcat in Clostridium perfringens: 0.26 s-1 for 4-nitrophenyl alpha-N-acetyl-D-glucosaminide [Ficko-Blean 2008]; 8.5 s-1 for dinitrophenyl alpha-N-acetyl-Dglucosaminide [Ficko-Blean 2008]
Localisation in Clostridium perfringens: lysosome [Ficko-Blean 2008]
pH optimum in Clostridium perfringens: 7.3 [Ficko-Blean 2008]
Crystal structure in Clostridium perfringens: hanging drop vapour diffusion method, in 2.0 M (NH4)2SO4 with 3% (v/v) glycerol [Ficko-Blean 2008]
Cloning in Clostridium perfringens: expressed in Escherichia coli BL21 Star (DE3) cells [Ficko-Blean 2008]
Names used in Clostridium perfringens: GH89 [Ficko-Blean 2008]; lysosomal alpha-N-acetylglucosaminidase [Ficko-Blean 2008]; NAGLU [Ficko-Blean 2008]

Protein in Bacteroides ovatus ATCC 8483: A7LRK2 (a human gut bacterium) [Das 2013]
Substrates and products in Bacteroides ovatus ATCC 8483: 6-O-(N-acetyl-alpha-D-glucosaminyl)phospho-D-mannose + H2O -> N-acetyl-D-glucosamine + 6-phospho-D-mannose [Das 2013]; methyl 6-O-(N-acetyl-D-glucosaminyl)phospho-alpha D-mannose + H2O -> N-acetyl-D-glucosamine + methyl 6-phospho-alpha-D-mannopyranoside (low activity) [Das 2013]

Protein in Cricetulus griseus: studied in [Lee 1995]
Source tissue in Cricetulus griseus: ovary [Lee 1995]

Protein in Mus musculus: studied in [Gheesling Mullis 1994b]
Source tissue in Mus musculus: lymphoma cell [Gheesling Mullis 1994b]

References:
[Lee 1995] Lee, J.K.; Pierce, M. Purification and characterization of human serum N-acetylgluosamine-1-phosphodiester alpha-N-acetylglucosaminidase (1995), Arch. Biochem. Biophys., 319, 413-425.
[Gheesling Mullis 1994b] Gheesling Mullis, K.; Kornfeld, R.H. Characterization and immunolocalisation of bovine N-acetylglucosamine-1-phosphodiester alpha-N-acetylglucosaminidase (1994), J. Biol. Chem., 269, 1727-1733.
[Varki 1983] Varki, A.; Sherman.W.; Kornfeld, S. Demonstration of the enzymatic mechanisms of alpha-N-acetyl-D-glucosamine-1-phosphodiester N-acetylglucosaminidase (formerly called alpha-N-acetylglucosaminylphosphodiesterase) and lysosomal alpha-N-acetylglucosaminidase (1983), Arch. Biochem. Biophys., 222, 145-149.
[Pohlmann 1982] Pohlmann, R.; Waheed, A.; Hasilik, A.; von Figura, K. Synthesis of phosphorylated recognition marker in lysosomal enzymes is located in the cis part of Golgi apparatus (1982), J. Biol. Chem., 257, 5323-5325.
[Varki 1981] Varki, A.; Kornfeld, S. Purification and characterization of rat liver alpha-N-acetylglucosaminyl phosphodiesterase (1981), J. Biol. Chem., 256, 9937-9943.
[Waheed 1981a] Waheed, A.; Pohlmann, R.; Hasilik, A.; von Figura, K. Subcellular location of two enzymes involved in the synthesis of phosphorylated recognition markers in lysosomal enzymes (1981), J. Biol. Chem., 256, 4150-4152.
[Varki 1980] Varki, A.; Kornfeld, S. Identification of a rat liver alpha-N-acetylglucosaminyl phosphodiesterase capable of removing blocking alpha-N-acetylglucosamine residues from phosphorylated high mannose oligosaccharides of lysosomal enzymes (1980), J. Biol. Chem., 255, 8398-8401.
[Ficko-Blean 2008] Ficko-Blean, E.; Stubbs, K.A.; Nemirovsky, O.; Vocadlo, D.J.; Boraston, A.B. Structural and mechanistic insight into the basis of mucopolysaccharidosis IIIB (2008), Proc. Natl. Acad. Sci. USA, 105, 6560-6565.
[Das 2013] Das, D.; Lee, W.S.; Grant, J.C.; Chiu, H.J.; Farr, C.L.; Vance, J.; Klock, H.E.; Knuth, M.W.; Miller, M.D.; Elsliger, M.A.; Deacon, A.M.; Godzik, A.; Lesley, S.A.; Kornfeld, S.; Wilson, I.A. Structure and function of the DUF2233 domain in bacteria and in the human mannose 6-phosphate uncovering enzyme (2013), J. Biol. Chem., 288, 16789-16799.